MNXR166753: S-adenosylmethionine:tRNA ribosyltransferase-isomerase

Reaction: 7-aminomethyl-7-carbaguanosine(34) in tRNA + S-adenosyl-L-methionine = epoxyqueuosine(34) in tRNA + adenine + L-methionine
Not balanced or not checked.
Compounds:
- 7-aminomethyl-7-carbaguanosine(34) in tRNA (MNXM1090054; rheaG:10342)
- S-adenosyl-L-methionine (MNXM1363767; chebi:59789), C15H23N6O5S, charge 1, SMILES C[S+](CC[C@H]([NH3+])C(=O)[O-])C[C@H]1O[C@@H](N2C=NC3=C2N=CN=C3N)[C@H](O)[C@@H]1O
- epoxyqueuosine(34) in tRNA (MNXM1563411; rheaG:18582)
- adenine (MNXM168; chebi:16708), C5H5N5, charge 0, SMILES NC1=C2N=CNC2=NC=N1
- L-methionine (MNXM738804; chebi:57844), C5H11NO2S, charge 0, SMILES CSCC[C@H]([NH3+])C(=O)[O-]
EC numbers: 2.4.99.17 (S-adenosylmethionine:tRNA ribosyltransferase-isomerase)

The same reaction in each source database:
- Rhea 32155: 7-aminomethyl-7-carbaguanosine(34) in tRNA + S-adenosyl-L-methionine = epoxyqueuosine(34) in tRNA + adenine + L-methionine + 2 H(+)
